KNTC1 (kinetochore associated 1)
Signalling relations curated in SPIKE. Organism: Homo sapiens.

Interacts with: VHL (Y2H) [PMID 17145710, 17353931]; ZW10 (Y2H) [PMID 17145710]